Organism: Thermotogales
Source: RegPrecise 3
Regulator type: RNA regulatory element
Genomes: Thermosipho melanesiensis BI429 (1 genes); Thermotoga lettingae TMO (1 genes); Thermosipho africanus TCF52B (1 genes)

Regulated gene orthologs, most conserved first:
- trpB (Tryptophan synthase beta chain like (EC 4.2.1.20)): 3 of 3 genomes (Tmel_0725, Tlet_1887, THA_1014)

Regulog: Trp_leader - Thermotogales
Biological process: Tryptophan biosynthesis
Regulator family: RF00513
